A human gene variant entry

## Variations
* mutations; OmimVar: 134770

## Networks
* Ferroptosis (nt06525)

## Diseases
* Neurodegeneration with brain iron accumulation (H00833)

The variant described above: FTH1 gain-of-function mutation
KEGG variant 2495v2, Homo sapiens
Type: Gain of function
Gene: FTH1  ferritin heavy chain 1

## References
* Shieh JT et al. Heterozygous Nonsense Variants in the Ferritin Heavy Chain Gene FTH1 Cause a Neuroferritinopathy. HGG Adv 4:100236 (2023) PMID:37660254
